APE1/Ref-1 plays a vital role in DNA and RNA repair and reduction/oxidation (redox) signaling and impacts cancer cells metabolism and other inflammatory-driven pathologies
APE1/Ref-1 – One Target with Multiple Indications: Emerging Aspects and New Directions. Mahmut Mijit, et al. J Cell Signal. ;2(3):151-161. PMC8457357, F1

TF activation mediated by APE1 redox function is involved in cellular metabolism, angiogenesis as well as inflammation-derived human diseases such as IBD. Subsequent activation of downstream mediators (such as TNF-α, IL-1, etc.) also have direct impact on inflammatory responses. Inhibition of the redox signaling pathway with APX compounds reduces the overproduction of proinflammatory cytokines and chemokines and ROS production and alleviates inflammation. The repair function of APE1 is essential for repair of damaged DNA or RNA lesions caused by chemotherapy (e.g., Cisplatin or Oxaliplatin) or other environmental factors. Overall, APX compounds can reduce inflammatory markers and ROS levels, enhance DNA repair function especially in neurons, thereby providing a new therapeutic opportunity for wide range of human illness.Abbreviations: TFs: Transcription Factors; IBD: Inflammatory Bowel Disease; CIPN: Chemotherapy Induced Peripheral Neuropathy; OXPHOS: Oxidative Phosphorylation; ENS: Enteric Nervous System; TNF-α: Tumor Necrosis Factor alpha; IL-1/6: Interleukin (1/6); ROS: Reactive Oxygen Species; STAT3: Signal Transducer and Activator of Transcription 3; NFκB: Nuclear Factor kappa-light chain enhancer of activated B cells; AP-1: Activator Protein 1; HIF1α: Hypoxia Inducible Factor 1 subunit alpha; redox: Reduction-oxidation; KRASG12D: Kirsten RAt Sarcoma virus; PDAC: Pancreatic Ductal Adenocarcinoma; MYC: MYeloCytomatosis protooncogene; ERBB2: ERythroBlastic oncogene B; EIF 2: Eukaryotic Initiation Factor 2; mTOR: Mammalian Target of Rapamycin; CD: Crohn’s disease; UC: Ulcerative Colitis; GI: Gastrointestinal; ENS: Enteric Nervous System; MNs: Myenteric Neurons; NLRP: NLR family pyrin domain containing proteins; NO: Nitric Oxide; PGE2: Prostaglandin E2; LPS: Lipopolysaccharide
